Organism: Homo sapiens

Ligands in cell-cell communication lists:
APOA1 (Apolipoprotein A-I): listed by NicheNet v1; predicted
F2 (Prothrombin): listed by Qiao 2014
KLK3 (Prostate-specific antigen): listed by NicheNet v1; predicted
PCDH1 (Protocadherin-1): listed by NicheNet v1; predicted
PCDHB15 (Protocadherin beta-15): listed by NicheNet v1; predicted
PF4V1 (Platelet factor 4 variant): listed by Qiao 2014
PPBP (Platelet basic protein): listed by Qiao 2014
SHH (Sonic hedgehog protein): listed by NicheNet v1; predicted
TTR (Transthyretin): listed by Qiao 2014

Receptor: DERL1
Protein name: Derlin-1